A KEGG reference pathway (all organisms)

Reaction sequence 1:
Step 1: GTP => Formamidopyrimidine nucleoside triphosphate. Reaction R00428: GTP + H2O <=> Formamidopyrimidine nucleoside triphosphate [EC 3.5.4.16]. Catalysed by GTP cyclohydrolase IA (GCH1, folE, K01495); GTP cyclohydrolase IB (folE2, K09007); GTP cyclohydrolase I (K22391). Genes: human GCH1; budding yeast FOL2; Arabidopsis AT3G07270; E. coli folE.
Step 2: Formamidopyrimidine nucleoside triphosphate => 2,5-Diaminopyrimidine nucleoside triphosphate. Reaction R05046: Formamidopyrimidine nucleoside triphosphate + H2O <=> 2,5-Diaminopyrimidine nucleoside triphosphate + Formate [EC 3.5.4.16]. Catalysed by GTP cyclohydrolase IA (GCH1, folE, K01495); GTP cyclohydrolase IB (folE2, K09007); GTP cyclohydrolase I (K22391). Genes: human GCH1; budding yeast FOL2; Arabidopsis AT3G07270; E. coli folE.
Step 3: Reaction R05048: 2,5-Diaminopyrimidine nucleoside triphosphate <=> 2,5-Diamino-6-(5'-triphosphoryl-3',4'-trihydroxy-2'-oxopentyl)-amino-4-oxopyrimidine [EC 3.5.4.16]. Catalysed by GTP cyclohydrolase IA (GCH1, folE, K01495); GTP cyclohydrolase IB (folE2, K09007); GTP cyclohydrolase I (K22391). Genes: human GCH1; budding yeast FOL2; Arabidopsis AT3G07270; E. coli folE.
Step 4: 2,5-Diamino-6-(5'-triphosphoryl-3',4'-trihydroxy-2'-oxopentyl)-amino-4-oxopyrimidine => 7,8-Dihydroneopterin 3'-triphosphate. Reaction R04639: 7,8-Dihydroneopterin 3'-triphosphate + H2O <=> 2,5-Diamino-6-(5'-triphosphoryl-3',4'-trihydroxy-2'-oxopentyl)-amino-4-oxopyrimidine [EC 3.5.4.16]. Catalysed by GTP cyclohydrolase IA (GCH1, folE, K01495); GTP cyclohydrolase IB (folE2, K09007); GTP cyclohydrolase I (K22391). Genes: human GCH1; budding yeast FOL2; Arabidopsis AT3G07270; E. coli folE.
Step 5: 7,8-Dihydroneopterin 3'-triphosphate => Dihydroneopterin phosphate. Reaction R04638: 7,8-Dihydroneopterin 3'-triphosphate + H2O <=> Dihydroneopterin phosphate + Diphosphate [EC 3.6.1.67]. Catalysed by dihydroneopterin triphosphate diphosphatase (nudB, ntpA, K08310); dihydroneopterin triphosphate pyrophosphohydrolase (folQ, K19965). Genes: E. coli nudB.
Step 6: Dihydroneopterin phosphate => 7,8-Dihydroneopterin. Reaction R04621: 7,8-Dihydroneopterin + Orthophosphate <=> Dihydroneopterin phosphate + H2O [EC 3.6.1.-].
Alternative to steps 5-6: 7,8-Dihydroneopterin 3'-triphosphate => 7,8-Dihydroneopterin. Reaction R04620: 7,8-Dihydroneopterin 3'-triphosphate + 3 H2O <=> 7,8-Dihydroneopterin + 3 Orthophosphate [EC 3.1.3.1]. Catalysed by alkaline phosphatase (ALP, phoA, K01077); alkaline phosphatase D (phoD, K01113). Genes: human ALPI, ALPL, ALPP, ALPG; budding yeast PHO8; Arabidopsis AT5G42370; E. coli phoA.
Step 7: 7,8-Dihydroneopterin => 6-(Hydroxymethyl)-7,8-dihydropterin. Reaction R03504: 7,8-Dihydroneopterin <=> Glycolaldehyde + 6-(Hydroxymethyl)-7,8-dihydropterin [EC 4.1.2.25]. Catalysed by 7,8-dihydroneopterin aldolase/epimerase/oxygenase (folB, K01633); dihydroneopterin aldolase (mptD, K09739); dihydroneopterin aldolase / 2-amino-4-hydroxy-6-hydroxymethyldihydropteridine diphosphokinase / dihydropteroate synthase (FOL1, K13939); dihydroneopterin aldolase / 2-amino-4-hydroxy-6-hydroxymethyldihydropteridine diphosphokinase (sulD, K13940). Genes: budding yeast FOL1; Arabidopsis FOLB1, FOLB3, FOLB2; E. coli folB.
Step 8: 6-(Hydroxymethyl)-7,8-dihydropterin => 6-Hydroxymethyl-7,8-dihydropterin diphosphate. Reaction R03503: ATP + 6-(Hydroxymethyl)-7,8-dihydropterin <=> AMP + 6-Hydroxymethyl-7,8-dihydropterin diphosphate [EC 2.7.6.3]. Catalysed by 2-amino-4-hydroxy-6-hydroxymethyldihydropteridine diphosphokinase (folK, K00950); 2-amino-4-hydroxy-6-hydroxymethyldihydropteridine diphosphokinase (mptE, K07142); dihydroneopterin aldolase / 2-amino-4-hydroxy-6-hydroxymethyldihydropteridine diphosphokinase / dihydropteroate synthase (FOL1, K13939); dihydroneopterin aldolase / 2-amino-4-hydroxy-6-hydroxymethyldihydropteridine diphosphokinase (sulD, K13940); 2-amino-4-hydroxy-6-hydroxymethyldihydropteridine diphosphokinase / dihydropteroate synthase (folKP, K13941). Genes: budding yeast FOL1; Arabidopsis AT1G69190, AT4G30000; E. coli folK.
Step 9: From the product of step 7: 6-(Hydroxymethyl)-7,8-dihydropterin => Dihydropteroate. Reaction R03066: 6-(Hydroxymethyl)-7,8-dihydropterin + 4-Aminobenzoate <=> Dihydropteroate + H2O [EC 2.5.1.15]. Catalysed by dihydropteroate synthase (folP, K00796); dihydroneopterin aldolase / 2-amino-4-hydroxy-6-hydroxymethyldihydropteridine diphosphokinase / dihydropteroate synthase (FOL1, K13939); 2-amino-4-hydroxy-6-hydroxymethyldihydropteridine diphosphokinase / dihydropteroate synthase (folKP, K13941); dihydropteroate synthase type 2 (sul2, K18824); dihydropteroate synthase type 3 (sul3, K18825); dihydropteroate synthase type 1 (sul1, K18974); dihydrofolate synthase / dihydropteroate synthase (folCP, K24102). Genes: budding yeast FOL1; Arabidopsis AT1G69190, AT4G30000; E. coli folP.
Step 10: From the product of step 8: 6-Hydroxymethyl-7,8-dihydropterin diphosphate => Dihydropteroate. Reaction R03067: 6-Hydroxymethyl-7,8-dihydropterin diphosphate + 4-Aminobenzoate <=> Diphosphate + Dihydropteroate [EC 2.5.1.15]. Catalysed by dihydropteroate synthase (folP, K00796); dihydroneopterin aldolase / 2-amino-4-hydroxy-6-hydroxymethyldihydropteridine diphosphokinase / dihydropteroate synthase (FOL1, K13939); 2-amino-4-hydroxy-6-hydroxymethyldihydropteridine diphosphokinase / dihydropteroate synthase (folKP, K13941); dihydropteroate synthase type 2 (sul2, K18824); dihydropteroate synthase type 3 (sul3, K18825); dihydropteroate synthase type 1 (sul1, K18974); dihydrofolate synthase / dihydropteroate synthase (folCP, K24102). Genes: budding yeast FOL1; Arabidopsis AT1G69190, AT4G30000; E. coli folP.
Step 11: Dihydropteroate => Dihydrofolate. Reaction R02237: ATP + Dihydropteroate + L-Glutamate <=> ADP + Orthophosphate + Dihydrofolate [EC 6.3.2.12, 6.3.2.17]. Catalysed by folylpolyglutamate synthase (FPGS, K01930); dihydrofolate synthase / folylpolyglutamate synthase (folC, K11754); dihydrofolate synthase (DHFS, K20457); dihydrofolate synthase / folylpolyglutamate synthase (folC2, K22099); dihydrofolate synthase / dihydropteroate synthase (folCP, K24102). Genes: human FPGS; budding yeast MET7, RMA1, FOL3; Arabidopsis DFC, DFD, DFB, GLA1; E. coli folC.
Step 12: Dihydrofolate <=> Tetrahydrofolate. Reaction R00936: Tetrahydrofolate + NAD+ <=> Dihydrofolate + NADH + H+ [EC 1.5.1.3]. Catalysed by dihydrofolate reductase (DHFR, folA, K00287); dihydromonapterin reductase / dihydrofolate reductase (folM, K13938); dihydrofolate reductase / thymidylate synthase (DHFR-TS, K13998); dihydrofolate reductase (trimethoprim resistance protein) (dfrA1, dhfr, K18589); dihydrofolate reductase (trimethoprim resistance protein) (dfrA12, dhfr, K18590); dihydrofolate reductase (trimethoprim resistance protein) (dfrD, dhfr, K18591); dihydrofolate reductase (trimethoprim resistance protein) (dfrA10, dfr10, K19643); dihydrofolate reductase (trimethoprim resistance protein) (dfrA19, dfrA18, K19644); dihydrofolate reductase (trimethoprim resistance protein) (dfrB, dfr2, K19645). Genes: human DHFR, DHFR2; budding yeast DFR1; Arabidopsis THY-1, AT2G21550, THY-2; E. coli folA, folM. Alternatively: Reaction R00939: Tetrahydrofolate + NADP+ <=> Dihydrofolate + NADPH + H+ [EC 1.5.1.3]. Catalysed by dihydrofolate reductase (DHFR, folA, K00287); dihydromonapterin reductase / dihydrofolate reductase (folM, K13938); dihydrofolate reductase / thymidylate synthase (DHFR-TS, K13998); dihydrofolate reductase (trimethoprim resistance protein) (dfrA1, dhfr, K18589); dihydrofolate reductase (trimethoprim resistance protein) (dfrA12, dhfr, K18590); dihydrofolate reductase (trimethoprim resistance protein) (dfrD, dhfr, K18591); dihydrofolate reductase (trimethoprim resistance protein) (dfrA10, dfr10, K19643); dihydrofolate reductase (trimethoprim resistance protein) (dfrA19, dfrA18, K19644); dihydrofolate reductase (trimethoprim resistance protein) (dfrB, dfr2, K19645). Genes: human DHFR, DHFR2; budding yeast DFR1; Arabidopsis THY-1, AT2G21550, THY-2; E. coli folA, folM.

Reaction sequence 2:
Step 1: GTP => Formamidopyrimidine nucleoside triphosphate. Reaction R00428 (GCH1, folE2, GTP cyclohydrolase I), as in step 1 of reaction sequence 1.
Step 2: Formamidopyrimidine nucleoside triphosphate => 2,5-Diaminopyrimidine nucleoside triphosphate. Reaction R05046 (GCH1, folE2, GTP cyclohydrolase I), as in step 2 of reaction sequence 1.
Step 3: 2,5-Diaminopyrimidine nucleoside triphosphate => 2,5-Diamino-6-(5'-triphosphoryl-3',4'-trihydroxy-2'-oxopentyl)-amino-4-oxopyrimidine. Reaction R05048 (GCH1, folE2, GTP cyclohydrolase I), as in step 3 of reaction sequence 1.
Step 4: 2,5-Diamino-6-(5'-triphosphoryl-3',4'-trihydroxy-2'-oxopentyl)-amino-4-oxopyrimidine => 7,8-Dihydroneopterin 3'-triphosphate. Reaction R04639 (GCH1, folE2, GTP cyclohydrolase I), as in step 4 of reaction sequence 1.
Step 5: 7,8-Dihydroneopterin 3'-triphosphate => 6-(Hydroxymethyl)-7,8-dihydropterin. Reaction R11719: 7,8-Dihydroneopterin 3'-triphosphate <=> 6-(Hydroxymethyl)-7,8-dihydropterin + Glycolaldehyde triphosphate [EC 4.1.2.60]. Catalysed by dihydroneopterin triphosphate aldolase (PTPS-III) / 6-pyruvoyltetrahydropterin synthase (PTPS, K22101).
Step 6: 6-(Hydroxymethyl)-7,8-dihydropterin => 6-Hydroxymethyl-7,8-dihydropterin diphosphate. Reaction R03503 (folK, mptE, FOL1, sulD, folKP), as in step 8 of reaction sequence 1.
Step 7: 6-Hydroxymethyl-7,8-dihydropterin diphosphate => Dihydropteroate. Reaction R03067 (folP, FOL1, folKP, sul2, sul3, sul1, folCP), as in step 10 of reaction sequence 1.
Alternative to steps 6-7: 6-(Hydroxymethyl)-7,8-dihydropterin => Dihydropteroate. Reaction R03066 (folP, FOL1, folKP, sul2, sul3, sul1, folCP), as in step 9 of reaction sequence 1.
Step 8: Dihydropteroate => Dihydrofolate. Reaction R02237 (FPGS, folC, DHFS, folC2, folCP), as in step 11 of reaction sequence 1.
Step 9: Dihydrofolate <=> Tetrahydrofolate. Reaction R00936 (DHFR, folM, DHFR-TS, dfrA1, dfrA12, dfrD, dfrA10, dfrA19, dfrB), as in step 12 of reaction sequence 1. Alternatively: Reaction R00939 (DHFR, folM, DHFR-TS, dfrA1, dfrA12, dfrD, dfrA10, dfrA19, dfrB), as in step 12 of reaction sequence 1.

Reaction sequence 3:
Step 1: GTP => 2,5-Diamino-6-(5-phospho-D-ribosylamino)pyrimidin-4(3H)-one. Reaction R00425: GTP + 4 H2O <=> Formate + 2,5-Diamino-6-(5-phospho-D-ribosylamino)pyrimidin-4(3H)-one + 2 Orthophosphate [EC 3.5.4.25]. Catalysed by GTP cyclohydrolase II (ribA, RIB1, K01497); 3,4-dihydroxy 2-butanone 4-phosphate synthase / GTP cyclohydrolase II (ribBA, K14652). Genes: budding yeast RIB1; Arabidopsis RIBA2, RIBA3, GCH; E. coli ribA.
Step 2: 2,5-Diamino-6-(5-phospho-D-ribosylamino)pyrimidin-4(3H)-one => Dihydroneopterin phosphate. Reaction R11072: 2,5-Diamino-6-(5-phospho-D-ribosylamino)pyrimidin-4(3H)-one <=> Dihydroneopterin phosphate + H2O [EC 4.2.1.160]. Catalysed by 2,5-diamino-6-(5-phospho-D-ribosylamino)pyrimidin-4(3H)-one isomerase/dehydratase (trpF, K22100).
Step 3: Dihydroneopterin phosphate => 7,8-Dihydroneopterin. Reaction R04621, as in step 6 of reaction sequence 1.
Step 4: 7,8-Dihydroneopterin => 6-(Hydroxymethyl)-7,8-dihydropterin. Reaction R03504 (folB, mptD, FOL1, sulD), as in step 7 of reaction sequence 1.
Step 5: 6-(Hydroxymethyl)-7,8-dihydropterin => 6-Hydroxymethyl-7,8-dihydropterin diphosphate. Reaction R03503 (folK, mptE, FOL1, sulD, folKP), as in step 8 of reaction sequence 1.
Step 6: From the product of step 4: 6-(Hydroxymethyl)-7,8-dihydropterin => Dihydropteroate. Reaction R03066 (folP, FOL1, folKP, sul2, sul3, sul1, folCP), as in step 9 of reaction sequence 1.
Step 7: From the product of step 5: 6-Hydroxymethyl-7,8-dihydropterin diphosphate => Dihydropteroate. Reaction R03067 (folP, FOL1, folKP, sul2, sul3, sul1, folCP), as in step 10 of reaction sequence 1.
Step 8: Dihydropteroate => Dihydrofolate. Reaction R02237 (FPGS, folC, DHFS, folC2, folCP), as in step 11 of reaction sequence 1.
Step 9: Dihydrofolate <=> Tetrahydrofolate. Reaction R00936 (DHFR, folM, DHFR-TS, dfrA1, dfrA12, dfrD, dfrA10, dfrA19, dfrB), as in step 12 of reaction sequence 1. Alternatively: Reaction R00939 (DHFR, folM, DHFR-TS, dfrA1, dfrA12, dfrD, dfrA10, dfrA19, dfrB), as in step 12 of reaction sequence 1.

Reaction sequence 4:
Step 1: GTP => Formamidopyrimidine nucleoside triphosphate. Reaction R00428 (GCH1, folE2, GTP cyclohydrolase I), as in step 1 of reaction sequence 1.
Step 2: Formamidopyrimidine nucleoside triphosphate => 2,5-Diaminopyrimidine nucleoside triphosphate. Reaction R05046 (GCH1, folE2, GTP cyclohydrolase I), as in step 2 of reaction sequence 1.
Step 3: 2,5-Diaminopyrimidine nucleoside triphosphate => 2,5-Diamino-6-(5'-triphosphoryl-3',4'-trihydroxy-2'-oxopentyl)-amino-4-oxopyrimidine. Reaction R05048 (GCH1, folE2, GTP cyclohydrolase I), as in step 3 of reaction sequence 1.
Step 4: 2,5-Diamino-6-(5'-triphosphoryl-3',4'-trihydroxy-2'-oxopentyl)-amino-4-oxopyrimidine => 7,8-Dihydroneopterin 3'-triphosphate. Reaction R04639 (GCH1, folE2, GTP cyclohydrolase I), as in step 4 of reaction sequence 1.
Step 5: 7,8-Dihydroneopterin 3'-triphosphate => 6-Carboxy-5,6,7,8-tetrahydropterin. Reaction R09959: 7,8-Dihydroneopterin 3'-triphosphate + H2O <=> 6-Carboxy-5,6,7,8-tetrahydropterin + Acetaldehyde + Triphosphate [EC 4.1.2.50]. Catalysed by 6-pyruvoyltetrahydropterin/6-carboxytetrahydropterin synthase (queD, ptpS, K01737). Genes: human PTS; E. coli queD.
Step 6: 6-Carboxy-5,6,7,8-tetrahydropterin => 7-Carboxy-7-carbaguanine. Reaction R10002: 6-Carboxy-5,6,7,8-tetrahydropterin <=> 7-Carboxy-7-carbaguanine + Ammonia [EC 4.3.99.3]. Catalysed by 7-carboxy-7-deazaguanine synthase (queE, K10026). Genes: E. coli queE.
Step 7: 7-Carboxy-7-carbaguanine => 7-Cyano-7-carbaguanine. Reaction R09978: 2 ATP + Ammonia + 7-Carboxy-7-carbaguanine <=> 2 AMP + 2 Diphosphate + 7-Cyano-7-carbaguanine [EC 6.3.4.20]. Catalysed by 7-cyano-7-deazaguanine synthase (queC, K06920). Genes: E. coli queC.
Step 8: 7-Cyano-7-carbaguanine => 7-Aminomethyl-7-carbaguanine. Reaction R07605: 7-Aminomethyl-7-carbaguanine + 2 NADP+ <=> 7-Cyano-7-carbaguanine + 2 NADPH + 2 H+ [EC 1.7.1.13]. Catalysed by 7-cyano-7-deazaguanine reductase (queF, K06879); 7-cyano-7-deazaguanine reductase (queF, K09457). Genes: E. coli queF.

Reaction sequence 5:
Step 1: GTP => Formamidopyrimidine nucleoside triphosphate. Reaction R00428 (GCH1, folE2, GTP cyclohydrolase I), as in step 1 of reaction sequence 1.
Step 2: Formamidopyrimidine nucleoside triphosphate => 2,5-Diaminopyrimidine nucleoside triphosphate. Reaction R05046 (GCH1, folE2, GTP cyclohydrolase I), as in step 2 of reaction sequence 1.
Step 3: 2,5-Diaminopyrimidine nucleoside triphosphate => 2,5-Diamino-6-(5'-triphosphoryl-3',4'-trihydroxy-2'-oxopentyl)-amino-4-oxopyrimidine. Reaction R05048 (GCH1, folE2, GTP cyclohydrolase I), as in step 3 of reaction sequence 1.
Step 4: 2,5-Diamino-6-(5'-triphosphoryl-3',4'-trihydroxy-2'-oxopentyl)-amino-4-oxopyrimidine => 7,8-Dihydroneopterin 3'-triphosphate. Reaction R04639 (GCH1, folE2, GTP cyclohydrolase I), as in step 4 of reaction sequence 1.
Step 5: 7,8-Dihydroneopterin 3'-triphosphate => 6-Pyruvoyltetrahydropterin. Reaction R04286: 7,8-Dihydroneopterin 3'-triphosphate <=> 6-Pyruvoyltetrahydropterin + Triphosphate [EC 4.2.3.12]. Catalysed by 6-pyruvoyltetrahydropterin/6-carboxytetrahydropterin synthase (queD, ptpS, K01737); dihydroneopterin triphosphate aldolase (PTPS-III) / 6-pyruvoyltetrahydropterin synthase (PTPS, K22101). Genes: human PTS; E. coli queD.
Step 6: 6-Pyruvoyltetrahydropterin => Tetrahydrobiopterin. Reaction R08208: Tetrahydrobiopterin + 2 NADP+ <=> 6-Pyruvoyltetrahydropterin + 2 NADPH + 2 H+ [EC 1.1.1.153]. Catalysed by sepiapterin reductase (SPR, K00072). Genes: human SPR.

Reaction sequence 6:
Step 1: GTP => Formamidopyrimidine nucleoside triphosphate. Reaction R00428 (GCH1, folE2, GTP cyclohydrolase I), as in step 1 of reaction sequence 1.
Step 2: Formamidopyrimidine nucleoside triphosphate => 2,5-Diaminopyrimidine nucleoside triphosphate. Reaction R05046 (GCH1, folE2, GTP cyclohydrolase I), as in step 2 of reaction sequence 1.
Step 3: 2,5-Diaminopyrimidine nucleoside triphosphate => 2,5-Diamino-6-(5'-triphosphoryl-3',4'-trihydroxy-2'-oxopentyl)-amino-4-oxopyrimidine. Reaction R05048 (GCH1, folE2, GTP cyclohydrolase I), as in step 3 of reaction sequence 1.
Step 4: 2,5-Diamino-6-(5'-triphosphoryl-3',4'-trihydroxy-2'-oxopentyl)-amino-4-oxopyrimidine => 7,8-Dihydroneopterin 3'-triphosphate. Reaction R04639 (GCH1, folE2, GTP cyclohydrolase I), as in step 4 of reaction sequence 1.
Step 5: 7,8-Dihydroneopterin 3'-triphosphate => 6-Pyruvoyltetrahydropterin. Reaction R04286 (queD, PTPS), as in step 5 of reaction sequence 5.
Step 6: 6-Pyruvoyltetrahydropterin => L-threo-Tetrahydrobiopterin. Reaction R09990: L-threo-Tetrahydrobiopterin + 2 NADP+ <=> 6-Pyruvoyltetrahydropterin + 2 NADPH + 2 H+ [EC 1.1.1.325]. Catalysed by sepiapterin reductase (spr1, K17745).

Reaction sequence 7:
Step 1: GTP => (8S)-3',8-Cyclo-7,8-dihydroguanosine 5'-triphosphate. Reaction R09394: GTP + S-Adenosyl-L-methionine + Reduced acceptor <=> (8S)-3',8-Cyclo-7,8-dihydroguanosine 5'-triphosphate + 5'-Deoxyadenosine + L-Methionine + Acceptor [EC 4.1.99.22]. Catalysed by GTP 3',8-cyclase (moaA, CNX2, K03639); GTP 3',8-cyclase / cyclic pyranopterin monophosphate synthase (MOCS1, K20967). Genes: human MOCS1; Arabidopsis CNX2; E. coli moaA.
Step 2: (8S)-3',8-Cyclo-7,8-dihydroguanosine 5'-triphosphate => Precursor Z. Reaction R11372: (8S)-3',8-Cyclo-7,8-dihydroguanosine 5'-triphosphate + H2O <=> Precursor Z + Diphosphate [EC 4.6.1.17]. Catalysed by cyclic pyranopterin monophosphate synthase (moaC, CNX3, K03637); GTP 3',8-cyclase / cyclic pyranopterin monophosphate synthase (MOCS1, K20967). Genes: human MOCS1; Arabidopsis CNX3; E. coli moaC.
Step 3: Precursor Z => Molybdopterin. Reaction R09395: Precursor Z + 2 Thiocarboxy-[sulfur-carrier protein] <=> Molybdopterin + 2 Sulfur-carrier protein [EC 2.8.1.12]. Catalysed by molybdopterin synthase catalytic subunit (MOCS2B, moaE, K03635); MoaE-MoaD fusion protein (moaX, K21142). Genes: human MOCS2; Arabidopsis AT2G43760; E. coli moaE.
Step 4: Molybdopterin => Adenylated molybdopterin. Reaction R09726: ATP + Molybdopterin <=> Diphosphate + Adenylated molybdopterin [EC 2.7.7.75]. Catalysed by molybdopterin adenylyltransferase (moaB, K03638); molybdopterin adenylyltransferase (mogA, K03831); gephyrin (GPHN, K15376). Genes: human GPHN; Arabidopsis B73; E. coli moaB, mog.
Step 5: Adenylated molybdopterin => Molybdoenzyme molybdenum cofactor. Reaction R09735: Adenylated molybdopterin + Molybdate <=> Molybdoenzyme molybdenum cofactor + AMP + H2O [EC 2.10.1.1]. Catalysed by molybdopterin molybdotransferase (moeA, K03750); gephyrin (GPHN, K15376). Genes: human GPHN; Arabidopsis B73; E. coli moeA.

Further reactions:
GTP => 7,8-Dihydroneopterin 2',3'-cyclic phosphate. Reaction R10348: GTP + H2O <=> 7,8-Dihydroneopterin 2',3'-cyclic phosphate + Formate + Diphosphate [EC 3.5.4.39]. Catalysed by GTP cyclohydrolase IV (mptA, K17488).
7,8-Dihydroneopterin 2',3'-cyclic phosphate => Dihydroneopterin phosphate. Reaction R10344: 7,8-Dihydroneopterin 2',3'-cyclic phosphate + H2O <=> Dihydroneopterin phosphate [EC 3.1.4.56]. Catalysed by 7,8-dihydroneopterin 2',3'-cyclic phosphate phosphodiesterase (mptB, K17487).
Dihydroneopterin phosphate => 6-(Hydroxymethyl)-7,8-dihydropterin. Reaction R11718: Dihydroneopterin phosphate <=> 6-(Hydroxymethyl)-7,8-dihydropterin + Glycolaldehyde phosphate [EC 4.1.2.59]. Catalysed by dihydroneopterin phosphate aldolase (K22102).
7,8-Dihydroneopterin 2',3'-cyclic phosphate => 7,8-Dihydroneopterin 2'-phosphate. Reaction R10345: 7,8-Dihydroneopterin 2',3'-cyclic phosphate + H2O <=> 7,8-Dihydroneopterin 2'-phosphate [EC 3.1.4.56]. Catalysed by 7,8-dihydroneopterin 2',3'-cyclic phosphate phosphodiesterase (mptB, K17487).
Reaction R11082: 7,8-Dihydroneopterin 3'-triphosphate <=> 7,8-Dihydromonapterin 3'-triphosphate [EC 5.1.99.7]. Catalysed by D-erythro-7,8-dihydroneopterin triphosphate epimerase (folX, K07589). Genes: E. coli folX.
7,8-Dihydroneopterin => Neopterin. Reaction R04622: 7,8-Dihydroneopterin + Acceptor <=> Neopterin + Reduced acceptor.
7,8-Dihydroneopterin => 7,8-Dihydroxanthopterin. Reaction R11037: 7,8-Dihydroneopterin + Oxygen <=> 7,8-Dihydroxanthopterin + Formate + Glycolaldehyde [EC 1.13.11.81]. Catalysed by 7,8-dihydroneopterin aldolase/epimerase/oxygenase (folB, K01633). Genes: Arabidopsis FOLB1, FOLB3, FOLB2; E. coli folB.
Reaction R11073: 7,8-Dihydroneopterin <=> 7,8-Dihydromonapterin [EC 5.1.99.8]. Catalysed by 7,8-dihydroneopterin aldolase/epimerase/oxygenase (folB, K01633). Genes: Arabidopsis FOLB1, FOLB3, FOLB2; E. coli folB.
7,8-Dihydromonapterin => 5,6,7,8-Tetrahydromonapterin. Reaction R11019: 5,6,7,8-Tetrahydromonapterin + NADP+ <=> 7,8-Dihydromonapterin + NADPH + H+ [EC 1.5.1.50]. Catalysed by dihydromonapterin reductase / dihydrofolate reductase (folM, K13938). Genes: E. coli folM.
4-(beta-D-Ribofuranosyl)aniline 5'-phosphate + 6-Hydroxymethyl-7,8-dihydropterin diphosphate => N-[(7,8-Dihydropterin-6-yl)methyl]-4-(beta-D-ribofuranosyl)aniline 5'-phosphate. Reaction R10339: 6-Hydroxymethyl-7,8-dihydropterin diphosphate + 4-(beta-D-Ribofuranosyl)aniline 5'-phosphate <=> N-[(7,8-Dihydropterin-6-yl)methyl]-4-(beta-D-ribofuranosyl)aniline 5'-phosphate + Diphosphate [EC 2.5.1.105]. Catalysed by 7,8-dihydropterin-6-yl-methyl-4-(beta-D-ribofuranosyl)aminobenzene 5'-phosphate synthase (K06897).
Dihydrofolate <=> Folate. Reaction R02235: Dihydrofolate + NAD+ <=> Folate + NADH + H+ [EC 1.5.1.3]. Catalysed by dihydrofolate reductase (DHFR, folA, K00287); dihydrofolate reductase / thymidylate synthase (DHFR-TS, K13998); dihydrofolate reductase (trimethoprim resistance protein) (dfrA1, dhfr, K18589); dihydrofolate reductase (trimethoprim resistance protein) (dfrA12, dhfr, K18590); dihydrofolate reductase (trimethoprim resistance protein) (dfrD, dhfr, K18591); dihydrofolate reductase (trimethoprim resistance protein) (dfrA10, dfr10, K19643); dihydrofolate reductase (trimethoprim resistance protein) (dfrA19, dfrA18, K19644). Genes: human DHFR, DHFR2; budding yeast DFR1; Arabidopsis THY-1, AT2G21550, THY-2; E. coli folA.
Folate => Tetrahydrofolate. Reaction R00937: Tetrahydrofolate + 2 NAD+ <=> Folate + 2 NADH + 2 H+ [EC 1.5.1.3]. Catalysed by dihydrofolate reductase (DHFR, folA, K00287); dihydrofolate reductase / thymidylate synthase (DHFR-TS, K13998); dihydrofolate reductase (trimethoprim resistance protein) (dfrA1, dhfr, K18589); dihydrofolate reductase (trimethoprim resistance protein) (dfrA12, dhfr, K18590); dihydrofolate reductase (trimethoprim resistance protein) (dfrD, dhfr, K18591); dihydrofolate reductase (trimethoprim resistance protein) (dfrA10, dfr10, K19643); dihydrofolate reductase (trimethoprim resistance protein) (dfrA19, dfrA18, K19644). Genes: human DHFR, DHFR2; budding yeast DFR1; Arabidopsis THY-1, AT2G21550, THY-2; E. coli folA.
Tetrahydrofolate <=> THF-L-glutamate. Reaction R00942: ATP + Tetrahydrofolate + L-Glutamate <=> ADP + Orthophosphate + THF-L-glutamate [EC 6.3.2.17]. Catalysed by folylpolyglutamate synthase (FPGS, K01930); dihydrofolate synthase / folylpolyglutamate synthase (folC, K11754); dihydrofolate synthase / folylpolyglutamate synthase (folC2, K22099). Genes: human FPGS; budding yeast MET7; Arabidopsis DFC, DFD, DFB; E. coli folC.
Folate => Tetrahydrofolate. Reaction R00940: Tetrahydrofolate + 2 NADP+ <=> Folate + 2 NADPH + 2 H+ [EC 1.5.1.3]. Catalysed by dihydrofolate reductase (DHFR, folA, K00287); dihydrofolate reductase / thymidylate synthase (DHFR-TS, K13998); dihydrofolate reductase (trimethoprim resistance protein) (dfrA1, dhfr, K18589); dihydrofolate reductase (trimethoprim resistance protein) (dfrA12, dhfr, K18590); dihydrofolate reductase (trimethoprim resistance protein) (dfrD, dhfr, K18591); dihydrofolate reductase (trimethoprim resistance protein) (dfrA10, dfr10, K19643); dihydrofolate reductase (trimethoprim resistance protein) (dfrA19, dfrA18, K19644). Genes: human DHFR, DHFR2; budding yeast DFR1; Arabidopsis THY-1, AT2G21550, THY-2; E. coli folA.
Dihydrofolate <=> Folate. Reaction R02236: Dihydrofolate + NADP+ <=> Folate + NADPH + H+ [EC 1.5.1.3]. Catalysed by dihydrofolate reductase (DHFR, folA, K00287); dihydrofolate reductase / thymidylate synthase (DHFR-TS, K13998); dihydrofolate reductase (trimethoprim resistance protein) (dfrA1, dhfr, K18589); dihydrofolate reductase (trimethoprim resistance protein) (dfrA12, dhfr, K18590); dihydrofolate reductase (trimethoprim resistance protein) (dfrD, dhfr, K18591); dihydrofolate reductase (trimethoprim resistance protein) (dfrA10, dfr10, K19643); dihydrofolate reductase (trimethoprim resistance protein) (dfrA19, dfrA18, K19644). Genes: human DHFR, DHFR2; budding yeast DFR1; Arabidopsis THY-1, AT2G21550, THY-2; E. coli folA.
6-Pyruvoyltetrahydropterin => Pyrimidodiazepine. Reaction R03984: Pyrimidodiazepine + Glutathione disulfide + H2O <=> 6-Pyruvoyltetrahydropterin + 2 Glutathione [EC 1.5.4.1]. Catalysed by pyrimidodiazepine synthase (SE, K00310).
6-Pyruvoyltetrahydropterin => 6-Lactoyl-5,6,7,8-tetrahydropterin. Reaction R04285: 6-Lactoyl-5,6,7,8-tetrahydropterin + NADP+ <=> 6-Pyruvoyltetrahydropterin + NADPH + H+ [EC 1.1.1.184, 1.1.1.21, 1.1.1.220]. Catalysed by aldehyde reductase (AKR1B, K00011); carbonyl reductase 1 (CBR1, K00079). Genes: human AKR1B1, AKR1B15, AKR1B10, CBR1; Arabidopsis AT3G59710, AT5G51030, AT5G61830.
6-Lactoyl-5,6,7,8-tetrahydropterin => Tetrahydrobiopterin. Reaction R01813: Tetrahydrobiopterin + NADP+ <=> 6-Lactoyl-5,6,7,8-tetrahydropterin + NADPH + H+ [EC 1.1.1.153]. Catalysed by sepiapterin reductase (SPR, K00072). Genes: human SPR.
Tetrahydrobiopterin => 4a-Hydroxytetrahydrobiopterin. Reaction R07211: L-Phenylalanine + Tetrahydrobiopterin + Oxygen <=> L-Tyrosine + 4a-Hydroxytetrahydrobiopterin [EC 1.14.16.1]. Catalysed by phenylalanine-4-hydroxylase (phhA, PAH, K00500). Genes: human PAH.
4a-Hydroxytetrahydrobiopterin => Dihydrobiopterin. Reaction R04734: 4a-Hydroxytetrahydrobiopterin <=> Dihydrobiopterin + H2O [EC 4.2.1.96]. Catalysed by 4a-hydroxytetrahydrobiopterin dehydratase (PCBD, phhB, K01724). Genes: human PCBD1, PCBD2; budding yeast MCO14; Arabidopsis AT1G29810, AT5G51110.
Dihydrobiopterin <=> Tetrahydrobiopterin. Reaction R01793: Dihydrobiopterin + NADH + H+ <=> Tetrahydrobiopterin + NAD+ [EC 1.5.1.34]. Catalysed by dihydropteridine reductase (QDPR, K00357). Genes: human QDPR.
Tetrahydrobiopterin => 4a-Hydroxytetrahydrobiopterin. Reaction R07212: L-Tyrosine + Tetrahydrobiopterin + Oxygen <=> 3,4-Dihydroxy-L-phenylalanine + 4a-Hydroxytetrahydrobiopterin [EC 1.14.16.2]. Catalysed by tyrosine 3-monooxygenase (TH, K00501). Genes: human TH.
Tetrahydrobiopterin => 4a-Hydroxytetrahydrobiopterin. Reaction R07213: L-Tryptophan + Tetrahydrobiopterin + Oxygen <=> 5-Hydroxy-L-tryptophan + 4a-Hydroxytetrahydrobiopterin [EC 1.14.16.4]. Catalysed by tryptophan 5-monooxygenase (TPH1_2, K00502). Genes: human TPH2, TPH1.
Dihydrobiopterin <=> Tetrahydrobiopterin. Reaction R01794: Dihydrobiopterin + NADPH + H+ <=> Tetrahydrobiopterin + NADP+ [EC 1.5.1.34]. Catalysed by dihydropteridine reductase (QDPR, K00357). Genes: human QDPR.
Reaction R11767: Dihydrobiopterin <=> 7,8-Dihydrobiopterin. Non-enzymatic.
7,8-Dihydrobiopterin => Tetrahydrobiopterin. Reaction R11765: Tetrahydrobiopterin + NADP+ <=> 7,8-Dihydrobiopterin + NADPH + H+ [EC 1.5.1.3, 1.5.1.33]. Catalysed by dihydrofolate reductase (DHFR, folA, K00287); pteridine reductase (PTR1, K03793). Genes: human DHFR, DHFR2; budding yeast DFR1; E. coli folA.
Reaction R11766: 6-Lactoyl-5,6,7,8-tetrahydropterin <=> Sepiapterin. Non-enzymatic.
Sepiapterin => 7,8-Dihydrobiopterin. Reaction R02975: 7,8-Dihydrobiopterin + NADP+ <=> Sepiapterin + NADPH + H+ [EC 1.1.1.153, 1.1.1.184]. Catalysed by sepiapterin reductase (SPR, K00072); carbonyl reductase 1 (CBR1, K00079). Genes: human SPR, CBR1; Arabidopsis AT3G59710, AT5G51030, AT5G61830.
6-Pyruvoyltetrahydropterin => 6-(1'-Hydroxy-2'-oxopropyl)-tetrahydropterin. Reaction R11763: 6-(1'-Hydroxy-2'-oxopropyl)-tetrahydropterin + NADP+ <=> 6-Pyruvoyltetrahydropterin + NADPH + H+ [EC 1.1.1.153, 1.1.1.213]. Catalysed by sepiapterin reductase (SPR, K00072); aldo-keto reductase family 1 member C3 (AKR1C3, K04119). Genes: human SPR, AKR1C8, AKR1C3.
6-(1'-Hydroxy-2'-oxopropyl)-tetrahydropterin => Tetrahydrobiopterin. Reaction R11764: Tetrahydrobiopterin + NADP+ <=> 6-(1'-Hydroxy-2'-oxopropyl)-tetrahydropterin + NADPH + H+ [EC 1.1.1.21]. Catalysed by aldehyde reductase (AKR1B, K00011). Genes: human AKR1B1, AKR1B15, AKR1B10.
Molybdoenzyme molybdenum cofactor => Guanylyl molybdenum cofactor. Reaction R11581: Molybdoenzyme molybdenum cofactor + GTP <=> Guanylyl molybdenum cofactor + Diphosphate [EC 2.7.7.77]. Catalysed by molybdenum cofactor guanylyltransferase (mobA, K03752); molybdopterin-guanine dinucleotide biosynthesis protein (mobAB, K13818). Genes: E. coli mobA.
Molybdoenzyme molybdenum cofactor => Cytidylyl molybdenum cofactor. Reaction R11582: Molybdoenzyme molybdenum cofactor + CTP <=> Cytidylyl molybdenum cofactor + Diphosphate [EC 2.7.7.76]. Catalysed by molybdenum cofactor cytidylyltransferase (mocA, K07141). Genes: E. coli mocA.
Molybdoenzyme molybdenum cofactor => Thio-molybdenum cofactor. Reaction R11583: Molybdoenzyme molybdenum cofactor + L-Cysteine + Reduced acceptor + H+ <=> Thio-molybdenum cofactor + L-Alanine + H2O + Acceptor [EC 2.8.1.9]. Catalysed by molybdenum cofactor sulfurtransferase (ABA3, K15631). Genes: human MOCOS; Arabidopsis ABA3.
Chorismate => 4-Amino-4-deoxychorismate. Reaction R01716: Chorismate + L-Glutamine <=> 4-Amino-4-deoxychorismate + L-Glutamate [EC 2.6.1.85]. Catalysed by para-aminobenzoate synthetase component II (pabA, K01664); para-aminobenzoate synthetase component I (pabB, K01665); para-aminobenzoate synthetase / 4-amino-4-deoxychorismate lyase (pabBC, K03342); para-aminobenzoate synthetase (pabAB, K13950). Genes: budding yeast ABZ1; Arabidopsis emb1997; E. coli pabA, pabB.
4-Amino-4-deoxychorismate => 4-Aminobenzoate. Reaction R05553: 4-Amino-4-deoxychorismate <=> 4-Aminobenzoate + Pyruvate [EC 4.1.3.38]. Catalysed by 4-amino-4-deoxychorismate lyase (pabC, K02619); para-aminobenzoate synthetase / 4-amino-4-deoxychorismate lyase (pabBC, K03342); 4-amino-4-deoxychorismate lyase (ADCL, K18482). Genes: budding yeast ABZ2; Arabidopsis ADCL; E. coli pabC.
Biopterin => Tetrahydrobiopterin. Reaction R01812: Tetrahydrobiopterin + 2 NADP+ <=> Biopterin + 2 NADPH + 2 H+ [EC 1.5.1.33]. Catalysed by pteridine reductase (PTR1, K03793).
7,8-Dihydromethanopterin => 5,6,7,8-Tetrahydromethanopterin. Reaction R03388: 5,6,7,8-Tetrahydromethanopterin + NADP+ <=> 7,8-Dihydromethanopterin + H+ + NADPH [EC 1.5.1.47]. Catalysed by dihydromethanopterin reductase (dmrA, K17364).
5,6,7,8-Tetrahydromethanopterin => Tetrahydrosarcinapterin. Reaction R09594: ATP + 5,6,7,8-Tetrahydromethanopterin + L-Glutamate <=> ADP + Orthophosphate + Tetrahydrosarcinapterin [EC 6.3.2.33]. Catalysed by tetrahydromethanopterin:alpha-L-glutamate ligase (mptN, K15740).
7,8-Dihydromethanopterin => 5,6,7,8-Tetrahydromethanopterin. Reaction R10802: 5,6,7,8-Tetrahydromethanopterin + Acceptor <=> 7,8-Dihydromethanopterin + Reduced acceptor [EC 1.5.99.15]. Catalysed by dihydromethanopterin reductase (acceptor) (dmrX, K18853).
5-Phospho-alpha-D-ribose 1-diphosphate + 4-Hydroxybenzoate => 4-(beta-D-Ribofuranosyl)phenol 5'-phosphate. Reaction R11102: 5-Phospho-alpha-D-ribose 1-diphosphate + 4-Hydroxybenzoate <=> 4-(beta-D-Ribofuranosyl)phenol 5'-phosphate + CO2 + Diphosphate [EC 2.4.2.54]. Catalysed by beta-ribofuranosylaminobenzene 5'-phosphate synthase (K06984).
Biopterin => 7,8-Dihydrobiopterin. Reaction R12644: 7,8-Dihydrobiopterin + NADP+ <=> Biopterin + NADPH + H+ [EC 1.5.1.33]. Catalysed by pteridine reductase (PTR1, K03793).
Chorismate => 4-Amino-4-deoxychorismate. Reaction R12939: Chorismate + 2 L-Glutamine + H2O <=> 4-Amino-4-deoxychorismate + 2 L-Glutamate + Ammonia [EC 2.6.1.123]. Catalysed by 4-amino-4-deoxychorismate synthase (2-amino-4-deoxychorismate-forming) component II (pabA, K25575); 4-amino-4-deoxychorismate synthase (2-amino-4-deoxychorismate-forming) component I (pabB, K25578).
THF-polyglutamate <=> THF-polyglutamate. Reaction R04241: ATP + THF-polyglutamate(n) + L-Glutamate <=> ADP + Orthophosphate + THF-polyglutamate(n+1) [EC 6.3.2.17]. Catalysed by folylpolyglutamate synthase (FPGS, K01930); dihydrofolate synthase / folylpolyglutamate synthase (folC, K11754); dihydrofolate synthase / folylpolyglutamate synthase (folC2, K22099). Genes: human FPGS; budding yeast MET7; Arabidopsis DFC, DFD, DFB; E. coli folC.
THF-polyglutamate => Tetrahydrofolate. Reaction R04242: THF-polyglutamate + (n-1) H2O <=> Tetrahydrofolate + (n-1) L-Glutamate [EC 3.4.19.9]. Catalysed by gamma-glutamyl hydrolase (GGH, K01307). Genes: human GGH; Arabidopsis GGH1, GGH3, GGH2.

Other compounds on the map:
Glycolaldehyde (C00266)

This pathway is Folate biosynthesis.
KEGG reference pathway map00790
Class: Metabolism > Metabolism of cofactors and vitamins

Modules:
Tetrahydrofolate biosynthesis, GTP => THF (M00126)
Tetrahydrobiopterin biosynthesis, GTP => BH4 (M00842)
L-threo-Tetrahydrobiopterin biosynthesis, GTP => L-threo-BH4 (M00843)
Tetrahydrofolate biosynthesis, mediated by ribA and trpF, GTP => THF (M00840)
Tetrahydrofolate biosynthesis, mediated by PTPS, GTP => THF (M00841)
Molybdenum cofactor biosynthesis, GTP => molybdenum cofactor (M00880)
PreQ1 biosynthesis, GTP => 7-Aminomethyl-7-deazaguanine (M00988)

Network elements (human):
Tyrosine biosynthesis (N00700)
Tetrahydrobiopterin biosynthesis, GTP to BH4 (N00702)
Tetrahydrobiopterin biosynthesis, BH4OH to BH4 (N00705)
Molybdenum cofactor biosynthesis (N00890)

Related pathways:
Purine metabolism (map00230)
Benzoate degradation (map00362)
Phenylalanine, tyrosine and tryptophan biosynthesis (map00400)
One carbon pool by folate (map00670)
Methane metabolism (map00680)

Cross-references:
GO: 0046656

References:
Nishizuka Y et al. [Cellular Functions and Metabolic Maps] (In Japanese) Tokyo Kagaku Dojin (1997)
Schwarz G et al. Molybdenum cofactors, enzymes and pathways. Nature 460:839-47 (2009) doi:10.1038/nature08302
Hanzelmann P and Schindelin H. Binding of 5'-GTP to the C-terminal FeS cluster of the radical S-adenosylmethionine enzyme MoaA provides insights into its mechanism. Proc Natl Acad Sci U S A 103:6829-34 (2006) doi:10.1073/pnas.0510711103
Daniels JN et al. Crystal structure of a molybdopterin synthase-precursor Z complex: insight into its sulfur transfer mechanism and its role in molybdenum cofactor deficiency. Biochemistry 47:615-26 (2008) doi:10.1021/bi701734g
Wuebbens MM and Rajagopalan KV. Mechanistic and mutational studies of Escherichia coli molybdopterin synthase clarify the final step of molybdopterin biosynthesis. J Biol Chem 278:14523-32 (2003) doi:10.1074/jbc.M300453200
Werner ER et al. Tetrahydrobiopterin: biochemistry and pathophysiology. Biochem J 438:397-414 (2011) doi:10.1042/BJ20110293
Iino T et al. Tetrahydrobiopterin is synthesized from 6-pyruvoyl-tetrahydropterin by the human aldo-keto reductase AKR1 family members. Arch Biochem Biophys 416:180-7 (2003) doi:10.1016/S0003-9861(03)00295-9
Park YS et al. Human carbonyl and aldose reductases: new catalytic functions in tetrahydrobiopterin biosynthesis. Biochem Biophys Res Commun 175:738-44 (1991) PMID:1902669
PubMed ids linked to this entry: 12571226, 12893295, 16632608, 18092812, 1902669, 19675644, 21867484
